MTW1 (SGD:S000000032)
Organism: Saccharomyces cerevisiae S288C
Type: Gene Ontology causal activity model

Annotated activities:
- MTW1 has no recorded molecular function [no data found: GO_REF:0000015]
- MTW1 acts in protein localization to kinetochore (input SLK19) [mutant phenotype: PMID 19893618]
- MTW1 acts in protein localization to kinetochore (input KAR3) [mutant phenotype: PMID 19893618]
- MTW1 acts in protein localization to kinetochore (input KIP1) [mutant phenotype: PMID 19893618]
- MTW1 acts in protein localization to kinetochore (input KIP3) [mutant phenotype: PMID 19893618]
- MTW1 acts in protein localization to kinetochore (input BIK1) [mutant phenotype: PMID 19893618]
- MTW1 acts in protein localization to kinetochore (input SPC34) [mutant phenotype: PMID 19893618]
- MTW1 acts in protein localization to kinetochore (input SPC19) [mutant phenotype: PMID 19893618]
- MTW1 acts in chromosome segregation [direct assay: PMID 12455957]
- MTW1 acts in protein localization to kinetochore (input STU2) [mutant phenotype: PMID 19893618]
- MTW1 acts in protein localization to kinetochore (input CIN8) [mutant phenotype: PMID 19893618]
Other statements:
- MTW1 (located in spindle pole) [direct assay: PMID 12455957]
- MTW1 (part of MIS12/MIND type complex) [direct assay: PMID 14633972]